# Protein phosphatase 1G (gene PPM1G, UniProt P79126, BMDBP00504)

Organism: Bos taurus
Type: enzyme
EC: 3.1.3.16
General function: Signal transduction mechanisms

## Associated metabolites
Magnesium; Manganese